Reaction: epi-leukotriene A4 (MNXM1371765) + a reduced two electron carrier (MNXM36) + O2 (MNXM735438) = (5S,7E,9E,11Z,13E,15S)-15-hydroperoxy-5-hydroxyicosa-7,9,11,13-tetraenoate (MNXM819441) + Acceptor (MNXM8975)
Not balanced or not checked.
Compounds:
- epi-leukotriene A4 (MNXM1371765; chebi:193571), C20H29O3, charge -1, SMILES CCCCC/C=C\C/C=C\C=C\C=C\[C@@H]1O[C@@H]1CCCC(=O)[O-]
- a reduced two electron carrier (MNXM36; metacycM:Donor-H2), H4*, charge 0, SMILES [H][*]([H])([H])[H]
- O2 (MNXM735438; chebi:15379), O2, charge 0, SMILES O=O
- (5S,7E,9E,11Z,13E,15S)-15-hydroperoxy-5-hydroxyicosa-7,9,11,13-tetraenoate (MNXM819441; metacycM:CPD-22257), C20H31O5, charge -1, SMILES CCCCC[C@@H](/C=C/C=C\C=C\C=C\C[C@@H](O)CCCC(=O)[O-])OO
- Acceptor (MNXM8975; keggC:C00028)

The same reaction in each source database:
- MetaCyc: leukotriene A4 + dioxygen + a reduced two electron carrier => (5S,7E,9E,11Z,13E,15S)-15-hydroperoxy-5-hydroxyicosa-7,9,11,13-tetraenoate + an oxidized electron carrier

Names: arachidonate 12-lipoxygenase
EC numbers: 1.13.11.31 (arachidonate 12-lipoxygenase)
Source identifiers: MetaCyc RXN-20577
MetaNetX MNXR164924
